SGK1 (Homo sapiens): relations recorded in Comparative Toxicogenomics Database
Pathway Commons computed the links between genes from records about chemicals. Many just mean that two genes share a chemical or a treatment in the cited papers.

SGK1 changes the state of NDRG1 [PMID 15302935, 15461589, 16964243, 17220478, 18491316, 18669648 and 66 more].
SGK1 controls expression of CYP11A1 [PMID 18461179]; CYP19A1 [PMID 18461179]; HSD11B2 [PMID 18461179]; LHB [PMID 18461179].
SGK1 has its expression controlled by EGF [PMID 24758408]; ESR1 [PMID 19059307, 33405908]; FSHB [PMID 18535249]; NOG [PMID 27188386]; TGFB1 [PMID 30165855]; TP53.
SGK1 is affected by (-)-demecolcine [PMID 23649840]; (-)-epigallocatechin 3-gallate [PMID 22079256]; (S)-colchicine [PMID 24211769]; 17beta-estradiol [PMID 16202921, 19619570, 20106945, 21056929, 21632981, 24758408 and 8 more]; 17beta-hydroxy-5alpha-androstan-3-one [PMID 29581250]; 2,3,7,8-tetrachlorodibenzodioxine [PMID 12377990, 18691609, 19619570, 19770486, 20106945, 21215274 and 6 more]; 4,4'-sulfonyldiphenol [PMID 31601247]; 5-aza-2'-deoxycytidine [PMID 17330099]; 8-Br-cAMP [PMID 21056929]; Arsenic [PMID 30746931]; Arsenic Trioxide [PMID 18231732, 24356939]; CGP 52608 [PMID 28238834]; Copper [PMID 25167922, 30911355]; Delta(9)-tetrahydrocannabinol [PMID 29691375]; FR900359 [PMID 37730182]; Glyphosate [PMID 31295307]; Indeno[1,2,3-cd]pyrene [PMID 32251684]; Lactic Acid [PMID 30851411]; N-[2-(4-bromocinnamylamino)ethyl]isoquinoline-5-sulfonamide [PMID 10998351]; N-methyl-N-nitrosourea [PMID 29110037]; Primycin [PMID 28916286]; S-(1,2-dichlorovinyl)-L-cysteine [PMID 35811015]; Silver [PMID 26014281]; T-2 toxin [PMID 34581912]; Tungsten carbide [PMID 18078969].
SGK1 is affected by Vincristine [PMID 23649840]; acrylamide [PMID 28959563, 32763439]; actinomycin D [PMID 25128767]; adenine [PMID 24211769]; aflatoxin B1 [PMID 20106945, 30157460]; all-trans-retinoic acid [PMID 23724009, 33167477]; amosite asbestos [PMID 29626692]; anthra[1,9-cd]pyrazol-6(2H)-one [PMID 12534346]; aristolochic acid A [PMID 33212167]; atrazine [PMID 18461179, 22378314]; azathioprine [PMID 22623647]; barium(0) [PMID 12590200]; benzo[a]pyrene [PMID 19770486, 20064835, 20106945, 21569818, 21632981, 21715664 and 7 more]; benzo[a]pyrene diol epoxide I [PMID 20018196, 20382639]; benzo[e]pyrene [PMID 30157460]; bis(2-ethylhexyl) phthalate [PMID 31163220]; bisphenol A [PMID 12075121, 21786754, 25181051, 27685785, 28476547, 28711546 and 7 more]; bleomycin A5 [PMID 21040473]; bortezomib [PMID 20977926]; cadmium atom [PMID 17327699, 21694771]; cadmium dichloride [PMID 12634122, 17327699, 23741332, 25128767]; cadmium sulfate [PMID 21783983]; calcitriol [PMID 16002434]; cannabidiol [PMID 30096889]; carbamazepine [PMID 25979313].
SGK1 is affected by chelator [PMID 30911355]; chloropicrin [PMID 26352163]; chlorpyrifos [PMID 25424538]; chromium(6+) [PMID 28472532, 30690063]; chrysin [PMID 33405908]; cisplatin [PMID 27392435]; clomiphene [PMID 26865669]; cobalt atom [PMID 18078969]; cobalt dichloride [PMID 19320972]; copper(II) sulfate [PMID 19549813]; crocidolite asbestos [PMID 18687144, 29626692]; cycloheximide [PMID 25128767]; cyclophosphamide [PMID 24356939]; cyclosporin A [PMID 20106945, 21632981, 25562108, 27989131]; cyproterone [PMID 33405908]; daidzein [PMID 33405908]; dexamethasone [PMID 15679045, 15793248, 17690134, 19344079, 19707557, 21655274 and 10 more]; diallyl trisulfide [PMID 34995734]; dichromium trioxide [PMID 12634122]; dicrotophos [PMID 28302478]; dieldrin [PMID 31068361]; diethylstilbestrol [PMID 26865669, 37077353]; dorsomorphin [PMID 27188386]; estrone [PMID 26865669]; ethanol [PMID 29432896].
SGK1 is affected by ethisterone [PMID 33405908]; ethyl methanesulfonate [PMID 23649840, 24211769]; formaldehyde [PMID 17938736, 20655997, 23649840]; fulvestrant [PMID 26865669, 29605410, 31601247, 33405908]; genistein [PMID 12075121, 21056929, 21782745, 26865669, 29458080, 29624291 and 1 more]; gold molecular entity [PMID 34973136]; hexachlorocyclohexane [PMID 24356939]; hexestrol [PMID 26865669]; hydrogen peroxide [PMID 26846883, 29110037]; hydroxyurea [PMID 18647660]; indirubin-3'-monoxime [PMID 12534346]; irinotecan [PMID 15956246, 18927307, 20185912]; ivermectin [PMID 33405908]; lead diacetate [PMID 12634122]; lipopolysaccharide [PMID 35811015]; medroxyprogesterone acetate [PMID 18497975]; megestrol acetate [PMID 33405908]; melphalan [PMID 22363485]; mercury dibromide [PMID 26272509, 27188386]; mestranol [PMID 26865669, 33405908]; methapyrilene [PMID 30157460]; methyl carbamate [PMID 29110037]; methyl methanesulfonate [PMID 24211769]; methylisothiazolinone [PMID 31629900]; methylmercury chloride [PMID 17961207, 20181659, 23458150, 28001369].
SGK1 is affected by mifepristone [PMID 15793248, 17690134, 29222744]; mitomycin C [PMID 18647660, 24211769]; nickel sulfate [PMID 16780908, 22714537]; norethisterone [PMID 33405908]; ochratoxin A [PMID 24356939, 32910239]; organoselenium compound [PMID 25167922]; ouabain [PMID 12590200, 28795476]; oxybenzone [PMID 33405908]; phenylmercury acetate [PMID 26272509, 27188386]; phorbol 13-acetate 12-myristate [PMID 31068361]; pioglitazone [PMID 32589349]; polychlorobiphenyl [PMID 21334430]; potassium chromate [PMID 22079256, 22714537]; pregnenolone [PMID 33405908]; progesterone [PMID 18070364, 20726854, 33405908]; quercetin [PMID 21632981]; raloxifene hydrochloride [PMID 14699072, 19059307, 26865669]; rotenone [PMID 28374803, 29955902]; sarin [PMID 19522546]; silicon dioxide [PMID 25895662]; sodium arsenite [PMID 12634122, 20207026, 25270620, 25879800, 37682722]; spironolactone [PMID 33405908]; sulforaphane [PMID 26833863]; tamoxifen [PMID 19059307, 24758408]; temozolomide [PMID 31758290].
SGK1 is affected by testosterone [PMID 18535249]; thapsigargin [PMID 22378314, 29453283]; trichostatin A [PMID 15901671, 24935251, 26272509, 27188386]; tris(2-butoxyethyl) phosphate [PMID 29024780]; valproic acid [PMID 15901671, 17292431, 23179753, 24383497, 24935251, 25979313 and 5 more]; vorinostat [PMID 17330099].
SGK1 is in a complex with RORA.